Risk of Reactivation of Hepatitis B Virus (HBV) and Tuberculosis (TB) and Complications of Hepatitis C Virus (HCV) Following Tocilizumab Therapy: A Systematic Review to Inform Risk Assessment in the COVID-19 Era
Risk of Reactivation of Hepatitis B Virus (HBV) and Tuberculosis (TB) and Complications of Hepatitis C Virus (HCV) Following Tocilizumab Therapy: A Systematic Review to Inform Risk Assessment in the COVID-19 Era. Cori Campbell, et al. Front Med (Lausanne). 2021;8:706482. PMC8417527, F1

Diagram to show (A) the mechanism of action of IL-6 and (B) the influence of tocilizumab, TCZ. The influence of IL-6 in viral infection is reviewed by Rose-John et al. () and Velazquez-Salinas et al. (). gp130 is expressed on all cells in the body, IL-6 receptor is expressed by specific cells only (hepatocytes, monocytes/macrophages, CD4+ T cells, some epithelial cells). Cis- (“classical”) signalling is mediated through cell-associated IL-6 receptor, and associated with housekeeping, while trans-signalling describes the pathway associated with free soluble IL-6 receptor which may be more relevant in response to infection. Dimerization of gp130 causes a cascade starting with the autophosphorylation of Janus Kinase 1 (JAK-1). STAT, signal transducer and activator of transcription. Created with BioRender.com.
